Pathway figure: MIR4435-2HG Is a Potential Pan-Cancer Biomarker for Diagnosis and Prognosis
Paper: MIR4435-2HG Is a Potential Pan-Cancer Biomarker for Diagnosis and Prognosis. Chenming Zhong, et al. Front Immunol. 2022;13:855078. PMC9240468, F5
Automatic matches of the figure's words to Homo sapiens gene names (unchecked): MST1, SAV1, LATS1, LATS2, YAP1, ST8SIA1, YBX1, APC, MDM2, FZD7, DSP, CTNNB1, TGFBR1, SMAD2, E2F4, MIR4435-2HG
Automatic matches of the figure's words to Mus musculus gene names (unchecked): Mst1, Sav1, Lats1, Lats2, Yap1, St8sia1, Ybx1, Apc, Mdm2, Fzd7, Dsp, Ctnnb1, Tgfbr1, Smad2, E2f4, Tgfbr2

Caption: The signaling pathways involved in MIR4435-2HG. In human tumors, MIR4435 participates in at least 6 signaling pathways, including the TGF-β signaling pathway, Wnt/β-catenin signaling pathway, MDM2/p53 signaling pathway, PI3K/AKT signaling pathway, Hippo signaling pathway, and MAPK/ERK signaling pathway.
